DUMP biosynthesis in Leptothrix cholodnii (strain ATCC 51168 / LMG 8142 / SP-6) (Leptothrix discophora (strain SP-6))

Class: Pyrimidine metabolism

Sub-pathway: dUMP from dCTP (dUTP route)
Step 1 of 2: dCTP deaminase, gene dcd (Lcho_2740), UniProt B1XWK4, EC 3.5.4.13
  dCTP + H2O + H(+) = dUTP + NH4(+) [RHEA:22680]
  Function: Catalyzes the deamination of dCTP to dUTP.
  Evidence for the pathway: by sequence model
Step 2 of 2: Deoxyuridine 5'-triphosphate nucleotidohydrolase, gene dut (Lcho_2644), UniProt B1Y839, EC 3.6.1.23
  dUTP + H2O = dUMP + diphosphate + H(+) [RHEA:10248]
  Cofactors: Mg(2+)
  Evidence for the pathway: by sequence model
